Candidate Homo sapiens genes, from OCR of the figure and alias matching: TLR4, IFNAR1, IFNAR2, TIRAP, BID, JAK1, TYK2, TLR3, TRADD, STAT1, STAT2, MYD88, FADD, BAX, MCL1, TRAF6, IRAK1, IRAK4, IRF9, TRAF3

Caption: TLR signalling leads to apoptosis in tumour cells. Following TLR3 and TLR4 priming in MSCs, cascades of molecular interactions result in the secretion of various molecules in CM, known as secretome. It comprises different biomolecules, such as regulatory RNAs, miRNAs, and proteins. After removing cell derisions, CM was transferred to wells, including U87 cells. Evaluation of apoptotic markers showed us that secretome ingredients following TLRs preconditioning significantly induce apoptosis in treated u87 cell lines. The extrinsic apoptotic pathway is triggered by the ligation of TNF-α to its DRs
Paper: Immunogenic cell death mediated TLR3/4-activated MSCs in U87 GBM cell line. Seyed Mahdi Emami Meybodi, et al. Heliyon. 2024 May 15;10(9). PMC11064142, F10
Pathway figure: TLR signalling leads to apoptosis in tumour cells
